MLH1
Organism: Homo sapiens
Identifier: P40692
Protein name: DNA mismatch repair protein Mlh1

Regulation collected from pathway and interaction resources:
- ATM (Serine-protein kinase ATM) acts on MLH1 [PhosphoSite, SPIKE, iPTMnet; PMID 21864706, 10783165]
- E2F4 (Transcription factor E2F4) activates MLH1 [ACSN, SPIKE; PMID 11799067, 18319725]
- ABL1 (Tyrosine-protein kinase ABL1) activates MLH1 [SIGNOR; PMID 36338985]
- CASP3 (Caspase-3) activates MLH1 [HPRD, Wang; PMID 15087450]
- CSNK2A1 (Casein kinase II subunit alpha) acts on MLH1 [PhosphoSite; PMID 30136313]
- TP53 (Cellular tumor antigen p53) activates MLH1 [SPIKE, Wang; PMID 15781865]
- Signalling regulators without a cited paper, each acts on MLH1: ATR [iPTMnet]
- Signalling regulators without a cited paper, each inhibits MLH1: BHLHE41 [Wang]
- TP73 (Tumor protein p73) induces transcription of MLH1 [ExTRI, HTRIdb; PMID 11309270, 18829110, 21245298]
- BHLHE41 (Class E basic helix-loop-helix protein 41) represses transcription of MLH1 [ExTRI, GEREDB, TRRUST, DoRothEA confidence D; PMID 18345027, 24165159]
- TP53 (Cellular tumor antigen p53) induces transcription of MLH1 [ARACNe-GTEx, DoRothEA-A, DoRothEA-reviews, SIGNOR, DoRothEA confidence A; PMID 15781865, 18431400]
- WT1 (Wilms tumor protein) represses transcription of MLH1 [ExTRI, GOA; PMID 18829110, 23042785]
- AR (Androgen receptor) regulates transcription of MLH1 [HTRIdb; PMID 20610535]
- BRIP1 (Fanconi anemia group J protein) regulates transcription of MLH1 [TRRUST; PMID 24351291]
- CEBPZ (CCAAT/enhancer-binding protein zeta) represses transcription of MLH1 [DoRothEA-A, HTRI, HTRIdb, TRRUST, DoRothEA confidence A; PMID 11704838]
- DNMT3A (DNA (cytosine-5)-methyltransferase 3A) represses transcription of MLH1 [GOA; PMID 23042785]
- E2F4 (Transcription factor E2F4) induces transcription of MLH1 [DoRothEA-A, HTRIdb, PAZAR, RegNetwork, TRED, DoRothEA confidence A; PMID 17531812]
- GLI1 (Transcription activator GLI1) represses transcription of MLH1 [ExTRI, NTNU.Curated; PMID 24165159]
- GLI2 (Transcription activator GLI2) represses transcription of MLH1 [ExTRI, NTNU.Curated; PMID 24165159]
- HOXA5 (Homeobox protein Hox-A5) induces transcription of MLH1 [ExTRI, HTRI, HTRIdb, JASPAR, PAZAR, TFactS, DoRothEA confidence C; PMID 16756717]
- MAFG (Transcription factor MafG) induces transcription of MLH1 [TRRUST, DoRothEA confidence D; PMID 25219500]
- Transcription factors without a cited paper, each regulates transcription of MLH1: E2F1 [JASPAR, RegNetwork, TRED, DoRothEA confidence C]
- hsa-miR-155-5p targets the mRNA of MLH1 [miRTarBase; PMID 20351277, 23715647]
- hsa-miR-148b targets the mRNA of MLH1 [miRTarBase; PMID 26759383]
- hsa-miR-31 targets the mRNA of MLH1 [miRTarBase; PMID 23539435]
- Small molecules without a cited paper, each acts on MLH1: 135565082, 15951529, 3385, 36314, 60953 [CancerDrugsDB]
- Phosphorylation at Ser406 by ATM [PhosphoSite]
- Phosphorylation at Ser477 by CSNK2A1 [PhosphoSite]
- Binding partners, no direction known: ACTG1 [IntAct, Lit-BM-17; PMID 20706999]; ANXA2 [IntAct, Lit-BM-17; PMID 20706999]; AP2B1 [HINT, HPRD, HuRI, IntAct, SPIKE; PMID 25910212, 16189514, 27107012, 32296183]; BLM [ELM, HINT, HPRD, Lit-BM-17, SPIKE; PMID 19015241, 11325959, 11470874, 11691925, 21466675, 10783165, 12724401, 16876111]; BRCA1 [HINT, HPRD; PMID 16786532, 21240188, 34591612, 10783165]; BRIP1 [BioGRID, HINT, IntAct, Lit-BM-17, SPIKE; PMID 24966277, 17581638, 22792074, 23585563, 25502805, 33961781, 34591612, 17148452, 20173781, 20978114, 19022408]; CBY2 [HINT, HuRI, IntAct; PMID 25910212, 21516116, 25416956, 27107012, 29892012, 31515488, 32296183]; CCDC33 [HINT, HuRI, IntAct; PMID 25910212, 27229929]; CDCA7L [HINT, HuRI, IntAct; PMID 27229929, 32296183]; CDKL5 [HuRI, IntAct; PMID 21653829, 32296183]; CTSB [IntAct, Lit-BM-17; PMID 20706999]; DES [IntAct, Lit-BM-17; PMID 20706999]; EXO1 [ELM, HINT, HPRD, Lit-BM-17, SPIKE; PMID 19015241, 11427529, 11429708, 12810663, 14676842, 21533173, 22222486, 32814904, 17148452, 16189514, 18157157]; FAN1 [HINT, HuRI, SPIKE; PMID 26496610, 33961781, 17148452]; FRMD6 [HPRD, HuRI, IntAct, SPIKE; PMID 16189514, 29892012, 31515488, 32296183]; KPNA2 [HuRI, IntAct; PMID 25416956, 29892012, 31515488, 32296183]; MAGEA8 [HINT, HuRI, IntAct; PMID 25910212, 27229929, 32296183]; MBD4 [BioGRID, HINT, HPRD, HuRI, Lit-BM-17, SPIKE; PMID 31476572, 10097147, 25358258, 16189514]; MCM9 [HINT, IntAct; PMID 26300262, 33961781]; MLH3 [BioGRID, HINT, HPRD, IntAct, Lit-BM-17; PMID 24443562, 11292842, 27229929, 33961781, 10615123]; MSH2 [BioGRID, Lit-BM-17; PMID 11948175, 10748159, 10783165, 12799449, 25241761]; MSH4 [HINT, HPRD, SPIKE; PMID 10928988, 32814904, 16189514]; MYC [HPRD, Lit-BM-17; PMID 12584560]; MYOG [HINT, HuRI, IntAct; PMID 25910212, 25416956, 29892012, 31515488, 32296183]; PCNA [BioGRID, HINT; PMID 16546997, 15225546, 28439008, 32814904]; PMS1 [BioGRID, HINT, HPRD, IntAct, Lit-BM-17, SPIKE; PMID 20004149, 10748105, 11292842, 25502805, 33961781, 34591612, 10748159, 17148452, 26496610, 16189514, 19022408]; POLH [Lit-BM-17, SPIKE; PMID 19703417]; RADX [HINT, HuRI, IntAct; PMID 27229929, 21516116, 25416956, 31515488, 32296183]; SPTAN1 [IntAct, Lit-BM-17; PMID 20706999]; TASOR2 [HINT, HuRI, IntAct; PMID 25910212, 32296183]
- Binding partners, no direction known: TLE5 [HINT, HuRI; PMID 27229929]; TMSB4X [HINT, IntAct, Lit-BM-17, SPIKE; PMID 17967441, 20706999]; TRIM29 [HPRD, SPIKE; PMID 16189514]; UBOX5 [HINT, HPRD, HuRI, IntAct, SPIKE; PMID 27229929, 16189514, 29892012, 31515488, 32296183]; ZC3H11A [HINT, HPRD, IntAct, SPIKE; PMID 27229929, 16189514, 19060904, 29892012, 31515488, 17145710]

Intercellular roles and location: intracellular